NLRP3 inflammasome construction and activation
The role of pyroptosis in cancer: key components and therapeutic potential. Zixi Liu, et al. Cell Commun Signal. 2024;22(NA). PMC11566483, F2

Mechanisms of NLRP3 inflammasome construction and activation. Priming signals (left) are provided by the activation of cytokines or PAMPs, which activate the NF-κB signaling pathway, further leading to the transcriptional upregulation of NLRP3 inflammasome components. Activation signals (right) are induced by multiple PAMPs or DAMPs, such as crystals and ATP, which activate multiple upstream signaling events. The canonical activation pathways include ion flux (K + efflux, Ca + influx), lysosomal disruption, mitochondrial reactive oxygen species (mtROS) production, and Golgi disassembly. The serine/threonine protein kinase NEK7 senses K + efflux and binds to NLRP3, promoting its activation. Inflammasome formation activates caspase-1, which cleaves pro-IL-1β and pro-IL-18. The nonclassical pathway involves the detection of cytoplasmic lipopolysaccharide (LPS), where caspase-4/5/11 are activated and cleave GSDMD, triggering cellular pyroptosis

Possible Homo sapiens genes, matched automatically to the figure's text: TNF, NLRP3, PTMS, GSDMD, NEK7
